Reaction catalysed:
- a 3beta-hydroxy-4alpha-methylsteroid-4beta-carboxylate + NAD(+) = a 4alpha-methyl-3-oxosteroid + CO2 + NADH
- a 3beta-hydroxy-4alpha-methylsteroid-4beta-carboxylate + NADP(+) = a 4alpha-methyl-3-oxosteroid + CO2 + NADPH
Rhea reactions: a 3beta-hydroxy-4alpha-methylsteroid-4beta-carboxylate + NAD(+) = a 4alpha-methyl-3-oxosteroid + CO2 + NADH (RHEA:60084); a 3beta-hydroxy-4alpha-methylsteroid-4beta-carboxylate + NADP(+) = a 4alpha-methyl-3-oxosteroid + CO2 + NADPH (RHEA:60088); 4beta-carboxy-4alpha-methyl-5alpha-cholesta-8,24-dien-3beta-ol + NAD(+) = 3-dehydro-4alpha-methylzymosterol + CO2 + NADH (RHEA:60092); 4beta-carboxy-4alpha-methyl-5alpha-cholesta-8,24-dien-3beta-ol + NADP(+) = 3-dehydro-4alpha-methylzymosterol + CO2 + NADPH (RHEA:60096)
Pathways recorded on its proteins:
- Steroid biosynthesis; sterol biosynthesis (1)

Swiss-Prot proteins (1 in 1 organisms):
- Methylococcus capsulatus (strain ATCC 33009 / NCIMB 11132 / Bath): sdmB (Q60A54)

This is EC 1.1.1.417, 3beta-hydroxysteroid-4beta-carboxylate 3-dehydrogenase (decarboxylating).
Class: Oxidoreductases (EC 1.-.-.-) > Acting on the CH-OH group of donors (EC 1.1.-.-) > With NAD(+) or NADP(+) as acceptor (EC 1.1.1.-)
Comments:
- This bacterial enzyme participates in the biosynthesis of bacterial sterols.
- Together with EC 1.14.13.246 (SdmA) it forms an enzyme system that removes one methyl group from the C-4 position of 4,4-dimethylated steroid molecules.
- SdmA catalyzes three successive oxidations of the C-4beta methyl group, turning it into a carboxylate group; SdmB is a bifunctional enzyme that catalyzes two different activities.
- As EC 1.1.1.417 it catalyzes an oxidative decarboxylation that results in reduction of the 3beta-hydroxy group at the C-3 carbon to an oxo group.
- As EC 1.1.1.270, it reduces the 3-oxo group back to a 3beta-hydroxyl.
- Since the remaining methyl group at C-4 is in an alpha orientation, it cannot serve as a substrate for a second round of demethylation by this system.
